Pathway figure: PTH1R signaling pathways
Paper: Genetic Determinants of Primary Failure of Eruption: A Comprehensive Review of PTH1R Variants. Benedetta Niccolini, et al. Genes (Basel). 2026 Mar;17(3). PMC13025265, F2
Possible Homo sapiens genes, matched automatically to the figure's text: CAMP

Caption: PTH1R signaling pathways. PTH/PTHrP binding to PTH1R induces activation of the cAMP/PKA pathway (A) and a PLC-dependent pathway leading to PKC activation (B)
